phenylethanol glycoconjugate biosynthesis

Source: MetaCyc pathway diagram

Processes:
1. UDP-α-D-glucose + 2-phenylethanol => 2-phenylethyl β-D-glucopyranoside + H+ + UDP
   catalysed by: 2-phenylethanol glucosyltransferase
2. H2O + 2-phenylethyl β-D-glucopyranoside => 2-phenylethanol + D-glucopyranose
   catalysed by: 2-phenylethyl β-D-glucopyranoside glucosidase (2-phenylethyl β-D-glucopyranoside glucosidase; subunit, 2-phenylethyl β-D-glucopyranoside glucosidase; subunit)

Identifier: PWY-7074
